Relations of Homo sapiens LYRM2 in Comparative Toxicogenomics Database, through Pathway Commons
Pathway Commons computed the links between genes from records about chemicals. Many just mean that two genes share a chemical or a treatment in the cited papers.

LYRM2 has its expression controlled by NOG [PMID 27188386].
LYRM2 is affected by Arsenic [PMID 26771251]; CGP 52608 [PMID 28238834]; N(alpha)-methyl-L-tryptophan [PMID 31054353]; aflatoxin M1 [PMID 30928695]; atrazine [PMID 22378314]; benzo[a]pyrene [PMID 27901495]; benzo[a]pyrene diol epoxide I [PMID 20018196]; bisphenol A [PMID 31601247]; butanal [PMID 26079696]; dicrotophos [PMID 28302478]; dorsomorphin [PMID 27188386]; isobutanol [PMID 29432896]; phenobarbital [PMID 19159669]; sodium arsenite [PMID 21457566]; trichostatin A [PMID 26272509, 27188386]; valproic acid [PMID 28001369].
LYRM2 is in a complex with RORA.